Pathway: pectin degradation
Organism: Cereibacter sphaeroides (strain ATCC 17023 / DSM 158 / JCM 6121 / CCUG 31486 / LMG 2827 / NBRC 12203 / NCIMB 8253 / ATH 2.4.1.) (Rhodobacter sphaeroides)

Class: Glycan metabolism

Sub-pathway: 2-dehydro-3-deoxy-D-gluconate from pectin
Step 4 of 5: 4-deoxy-L-threo-5-hexosulose-uronate ketol-isomerase, gene kduI (RHOS4_20860), UniProt Q3J0N0, EC 5.3.1.17
  5-dehydro-4-deoxy-D-glucuronate = 3-deoxy-D-glycero-2,5-hexodiulosonate [RHEA:23896]
  Cofactors: Zn(2+)
  Function: Catalyzes the isomerization of 5-dehydro-4-deoxy-D-glucuronate to 3-deoxy-D-glycero-2,5-hexodiulosonate.
  Evidence for the pathway: by sequence model
